A mathematical model

Component membrane
  values: Cm = 4524 femtoF, V = -43 millivolt
  d(V)/dtime = (-(ICa + IK + Il + Is1 + Is2)) / Cm
Component Ca_current
  values: Vm = -22 millivolt, VCa = 100 millivolt, gCa = 280 picoS, sm = 7.5 millivolt
  minf = 1 / (1 + exp((Vm - V) / sm))
  ICa = gCa * minf * (V - VCa)
Component rapid_K_current
  values: VK = -80 millivolt, gK = 1300 picoS, n = 0.03, lambda = 1.1, tnbar = 9.09, Vn = -9 millivolt, sn = 10 millivolt
  IK = gK * n * (V - VK)
  d(n)/dtime = lambda * (ninf - n) / (taun * 1)
  ninf = 1 / (1 + exp((Vn - V) / sn))
  taun = tnbar / (1 + exp((V - Vn) / sn))
Component slow_K_current
  values: gs1 = 7 picoS, s1 = 0.1, Vs1 = -40 millivolt, ss1 = 0.5 millivolt, taus1 = 1000
  Is1 = gs1 * s1 * (V - VK)
  s1inf = 1 / (1 + exp((Vs1 - V) / ss1))
  d(s1)/dtime = (s1inf - s1) / (taus1 * 1)
Component very_slow_K_current
  values: Vs2 = -42 millivolt, s2 = 0.434, ss2 = 0.4 millivolt, gs2 = 32 picoS, taus2 = 120000
  Is2 = gs2 * s2 * (V - VK)
  s2inf = 1 / (1 + exp((Vs2 - V) / ss2))
  d(s2)/dtime = (s2inf - s2) / (taus2 * 1)
Component leak_current
  values: gl = 25 picoS, Vl = -40 millivolt
  Il = gl * (V - Vl)

This is The phantom burster model for pancreatic beta-cells (CellML model, repository ModelEngineering/ExplorerSB).

Publication: PMID 11106596

This model has been rebuilt according to the author's original XPPAUT code, which can be found here. This version of the CellML model represents the medium bursting model where gs1=7. The model replicates figure 3 in the published paper (please note you need to run the model for at least 100 seconds to get past the initial unstable stage). The model runs in both PCEnv and COR and the units are consistent.
ABSTRACT: Pancreatic beta-cells exhibit bursting oscillations with a wide range of periods. Whereas periods in isolated cells are generally either a few seconds or a few minutes, in intact islets of Langerhans they are intermediate (10-60 s). We develop a mathematical model for beta-cell electrical activity capable of generating this wide range of bursting oscillations. Unlike previous models, bursting is driven by the interaction of two slow processes, one with a relatively small time constant (1-5 s) and the other with a much larger time constant (1-2 min). Bursting on the intermediate time scale is generated without need for a slow process having an intermediate time constant, hence phantom bursting. The model suggests that isolated cells exhibiting a fast pattern may nonetheless possess slower processes that can be brought out by injecting suitable exogenous currents. Guided by this, we devise an experimental protocol using the dynamic clamp technique that reliably elicits islet-like, medium period oscillations from isolated cells. Finally, we show that strong electrical coupling between a fast burster and a slow burster can produce synchronized medium bursting, suggesting that islets may be composed of cells that are intrinsically either fast or slow, with few or none that are intrinsically medium.
The original paper reference is cited below:
The phantom burster model for pancreatic beta-cells, Richard Bertram, Joseph Previte, Arthur Sherman, Tracie A. Kinard and Leslie S. Satin, 2000, Biophysical Journal, 79, 2880-2892. PubMed ID: 11106596